Causal activity model. Organism: Danio rerio.

1. activity of shox2
   occurs in: otic vesicle [PMID 36594417]
   is causally upstream of or within step 2 (neuron development) [mutant phenotype: PMID 36594417]
2. neuron development
   occurs in: statoacoustic (VIII) ganglion [PMID 36594417]

Gene products: shox2

Model: neuron development in statoacoustic ganglion enabled by shox2 Drer